rag2 (ZFIN:ZDB-GENE-990415-235)
GO-CAM causal activity model. Organism: Danio rerio.

Annotated activities:
- rag2 acts causally upstream of or within thymus development [mutant phenotype: PMID 25042784]
- rag2 acts causally upstream of or within T cell differentiation [mutant phenotype: PMID 27810924]
- rag2 acts causally upstream of or within hematopoietic or lymphoid organ development [mutant phenotype: PMID 25042784]
- rag2 acts causally upstream of or within protein-DNA complex assembly [physical interaction: PMID 26548953]
- rag2 acts causally upstream of or within lymphocyte differentiation [mutant phenotype: PMID 25042784]
- rag2 acts causally upstream of or within V(D)J recombination [physical interaction: PMID 30061602]
- rag2 acts causally upstream of or within immunoglobulin V(D)J recombination [direct assay: PMID 32139788]
- rag2 has protein binding; input rag1; input rag2 [physical interaction: PMID 26548953]
- rag2 has sequence-specific DNA binding; input rag1; input rag2 [physical interaction: PMID 26548953]
Other statements:
- V(D)J recombination
- rag2 (contributes to double-stranded DNA endonuclease activity) [genetic interaction: PMID 30061602]
- rag2 (part of DNA recombinase complex) [physical interaction: PMID 26548953]
- rag2 (part of endodeoxyribonuclease complex) [physical interaction: PMID 30061602]